# SEMA4C
Organism: Homo sapiens
Protein name: Semaphorin-4C

Receptors in cell-cell communication lists:
PLXNB2 (Plexin-B2): listed by CellChatDB (via LIANA), CellChatDB v2, CellPhoneDB v5, CellTalkDB, Cellinker (via LIANA), ConnectomeDB2025, EMBRACE (via LIANA), ICELLNET (via LIANA), ICELLNET v2, LIANA consensus, LRdb, NicheNet v2, OmniPath ligrecextra, Ramilowski 2015, connectomeDB2020, iTALK; SEMA4 signalling; cell-cell contact; Signaling by Semaphorin; ligand-receptor; Semaphorin; plasma membrane ligand; inferred from the human pair; literature supported; PMID 27533782, 17554007, 29555978, 26198319, 32196115, 32103204, 21122816, 24043639, 26633812
PLXNB1 (Plexin-B1): listed by Cellinker (via LIANA), NicheNet v2